Pigb, phosphatidylinositol glycan anchor biosynthesis, class B (Mus musculus)
============================================================

Lipid-related gene in the LIPID MAPS Proteome Database (LMP005015). Gene ID 55981. UniProt Q9JJQ0.

Synonyms: Pig-b
Alternate names: GPI mannosyltransferase 3; GPI-MT-III; GPI mannosyltransferase III; involved in GPI-anchor biosynthesis; phosphatidylinositol glycan, class B; phosphatidylinositol-glycan biosynthesis class B protein
Map Location: 9 D 9
EC Number: 2.4.1.-
Function: Mannosyltransferase involved in glycosylphosphatidylinositol-anchor biosynthesis. Transfers the third alpha-1,2-mannose to Man2-GlcN-acyl-PI during GPI precursor assembly (By similarity). {ECO:0000250}.
Pathway: Glycolipid biosynthesis; glycosylphosphatidylinositol- anchor biosynthesis.
Similarity: Belongs to the glycosyltransferase 22 family. PIGB subfamily. {ECO:0000305}.
Subcellular Location: Endoplasmic reticulum membrane {ECO:0000250}; Multi-pass membrane protein {ECO:0000250}.
KEGG pathways: Glycosylphosphatidylinositol(GPI)-anchor biosynthesis; Metabolic pathways
Reactome pathways: Synthesis of glycosylphosphatidylinositol (GPI)
GO function: mannosyltransferase activity (IEA)
GO process: GPI anchor biosynthetic process (IEA); GPI anchor metabolic process (ISS)
GO component: endoplasmic reticulum membrane (IDA); integral component of membrane (IEA)
Domains: GPI mannosyltransferase